USP1 Domain structure and summary of the cellular functions of the USP1/UAF1 complex
USP1 deubiquitinase: cellular functions, regulatory mechanisms and emerging potential as target in cancer therapy. Iraia García-Santisteban, et al. Mol Cancer. 2013;12:91-91. PMC3750636, F1

USP1 Domain structure and summary of the cellular functions of the USP1/UAF1 complex. A. Shematic representation of USP1 protein showing the position of its amino-terminal Cys box and carboxy-terminal His box domains. The catalytic residues Cys90, His593 and Asp751 are indicated by arrowheads. B. Models illustrating the role of the USP1/UAF1 complex as regulator of three different cellular processes. In the Fanconi anemia (FA) pathway (upper panel), the FA core complex monoubiquitinates FANCD2 and FANCI, which mediate the recruitment of other proteins that repair DNA interstrand crosslink (ICL) lesions. USP1/UAF1 antagonizes the FA core complex deubiquitinating FANCD2 and FANCI. In the process of translesion synthesis (TLS) (middle panel), monoubiquitinated PCNA recruits specific TLS DNA polymerases that may bypass DNA lesions, but have lower fidelity than replicative polymerases. USP1/UAF1 may prevent unscheduled recruitment of low fidelity TLS polymerases by deubiquitinating PCNA. Finally (lower panel), USP1/UAF1 contributes to the maintaince of the undifferentiated state of osteosarcoma cells by promoting deubiquitination and stability of ID proteins, which, in turn, negatively regulate differentiation-inducing bHLH transcription factors.

Possible Homo sapiens genes, matched automatically to the figure's text: FANCD2, FANCI, USP1, RAD18, PCNA, APC
Possible Mus musculus genes, matched automatically to the figure's text: fa, Fancd2, Fanci, Usp1, Rad18, Pcna, Apc
